Dnajb9: innate immunity interactions
Curated in InnateDB. Organism: Mus musculus.

- Dnajb9 interacts with Tbp (physical association; Dnajb9 dna). chromatin immunoprecipitation assay, macrophage, ascites, PMID 20660350